Reaction: NADH (MNXM10) + H(+) (MNXM1) + 3-dehydro-2-deoxy-D-gluconate (MNXM3482) = 2-deoxy-D-gluconate (MNXM3460) + NAD(+) (MNXM8)
Mass and charge balanced.
Compounds:
- NADH (MNXM10; chebi:57945), C21H27N7O14P2, charge -2, SMILES NC(=O)C1=CN([C@@H]2O[C@H](COP(=O)([O-])OP(=O)([O-])OC[C@H]3O[C@@H](N4C=NC5=C4N=CN=C5N)[C@H](O)[C@@H]3O)[C@@H](O)[C@H]2O)C=CC1
- H(+) (MNXM1; mnx:PROTON), H, charge 1, SMILES [H+]
- 3-dehydro-2-deoxy-D-gluconate (MNXM3482; chebi:57839), C6H9O6, charge -1, SMILES O=C([O-])CC(=O)[C@H](O)[C@H](O)CO
- 2-deoxy-D-gluconate (MNXM3460; chebi:57653), C6H11O6, charge -1, SMILES O=C([O-])C[C@@H](O)[C@H](O)[C@H](O)CO
- NAD(+) (MNXM8; chebi:57540), C21H26N7O14P2, charge -1, SMILES NC(=O)C1=CC=C[N+]([C@@H]2O[C@H](COP(=O)([O-])OP(=O)([O-])OC[C@H]3O[C@@H](N4C=NC5=C4N=CN=C5N)[C@H](O)[C@@H]3O)[C@@H](O)[C@H]2O)=C1

The same reaction in each source database:
- BiGG: H+ + Nicotinamide adenine dinucleotide - reduced + 3-Dehydro-2-deoxy-D-gluconate = Nicotinamide adenine dinucleotide + 2-Deoxy-D-gluconate
- KEGG: 2-Deoxy-D-gluconate + NAD+ <=> 3-Dehydro-2-deoxy-D-gluconate + NADH + H+
- MetaCyc: 2-deoxy-D-gluconate + NAD+ => 3-dehydro-2-deoxy-D-gluconate + NADH + H+
- Rhea: 2-deoxy-D-gluconate + NAD(+) = 3-dehydro-2-deoxy-D-gluconate + NADH + H(+)
- ModelSEED: NAD + 2-Deoxy-D-gluconate = NADH + H+ + 3-Dehydro-2-deoxy-D-gluconate

Names: R04049; 2-deoxy-D-gluconate 3-dehydrogenase; 2-deoxy-D-gluconate:NAD+ 3-oxidoreductase; 2-deoxygluconate dehydrogenase
EC numbers: 1.1.1.125 (2-deoxy-D-gluconate 3-dehydrogenase)
Source identifiers: BiGG DGC3D, KEGG R04049, MetaCyc KDUD-RXN, Rhea 12160, ModelSEED rxn02842
MetaNetX MNXR97263
